A KEGG ortholog group

[Functional classification]
  KEGG Orthology (KO) > Brite Hierarchies > Protein families: genetic information processing > Membrane trafficking
  KEGG Orthology (KO) > Brite Hierarchies > Protein families: signaling and cellular processes > Exosome
  Membrane trafficking > Endoplasmic reticulum (ER) - Golgi transport > Forward pathways > PDI family proteins
  Exosome > Exosomal proteins > Exosomal proteins of haemopoietic cells  (B-cell, T-cell, DC-cell, reticulocyte, and mast cell)

This ortholog is endoplasmic reticulum resident protein 44.
KEGG ortholog K17264
Symbol: ERP44, TXNDC4

[Genes in model organisms]
  Homo sapiens (human): ERP44
  Mus musculus (house mouse): Erp44
  Drosophila melanogaster (fruit fly): CG10029, ERp44
  Caenorhabditis elegans (nematode): erp-44.2, erp-44.1
  Rattus norvegicus (rat): Erp44
  Danio rerio (zebrafish): erp44

[Cross-references]
  TC: 8.A.88.2.2

[References]
  Anelli T et al. Thiol-mediated protein retention in the endoplasmic reticulum: the role of ERp44. EMBO J 22:5015-22 (2003) doi:10.1093/emboj/cdg491
